BER complex (Base Exision Repair complex)
Signalling relations curated in SPIKE. Organism: Homo sapiens.
Involved in the repair of SSB.

Complex with members: XRCC1, PARP1, LIG3, TDP1